MKK3/6 (MAP2K3/MAP2K6)
Signalling relations curated in SPIKE. Organism: Homo sapiens.
MKK3 and MKK6 are MAP kinase kinase upstream to p38

Family with members: MAP2K3, MAP2K6
Upstream: LRRK2 activates (+) MKK3/6 by phosphorylation, acting on MAP2K3. It was shown only in vitro [Gloeckner 2009, PMID 19302196]
Upstream: PAK activates (+) MKK3/6 by phosphorylation [G?rlach 2005, PMID 15968404]
Upstream: MAP3K5 activates (+) MKK3/6 by phosphorylation [Matsuzawa 2002, PMID 12215209]
Upstream: MLKs activates (+) MKK3/6 by phosphorylation [Cuenda 1998, PMID 9639556]
Upstream: MAP3K7 activates (+) MKK3/6 by phosphorylation [Wu 2004, PMID 14764989]
Upstream: MAP3K8 activates (+) MKK3/6 by phosphorylation, acting on MAP2K3 [Banerjee 2007, PMID 17637696]
Downstream: MKK3/6 activates (+) MAPK14 by phosphorylation [Levi 1998, PMID 9626657] [Sheikh-Hamad 2004, PMID 15522988]